cadmium nitrate
Homo sapiens, Comparative Toxicogenomics Database, MeSH C035196

Cadmium nitrate results in decreased expression of protein:
- CAV1, ITGB4 (PMID 19061949)
